Reaction: beta-D-galactose + N-Acetyl-D-galactosaminyl-(N-acetylneuraminyl)-D-galactosyl-D- glucosylceramide = D-Galactosyl-N-acetyl-D-galactosaminyl-(N-acetylneuraminyl)-D- galactosyl-D-glucosylceramide + H2O
Not balanced or not checked.

The same reaction in each source database:
- SABIO-RK: H2O + D-Galactosyl-N-acetyl-D-galactosaminyl-(N-acetylneuraminyl)-D- galactosyl-D-glucosylceramide = beta-D-Galactose + N-Acetyl-D-galactosaminyl-(N-acetylneuraminyl)-D-galactosyl-D- glucosylceramide

Names: beta-galactosidase
EC numbers: 3.2.1.23 (beta-galactosidase)
Source identifiers: SABIO-RK 14199
MetaNetX MNXR172098
